Candidate Homo sapiens genes, from OCR of the figure and alias matching: CD44, SLC31A1, SLC11A2, KEAP1, COX17, CCS, ATOX1, SCO1, SCO2, ATP7B, ATP7A, COX11, SOD1

Caption: Copper metabolism. Copper homeostasis is tightly regulated. Cellular copper uptake primarily occurs through transporter-mediated mechanisms. Dietary Cu2+ is reduced to Cu+ by STEAP metalloreductases before binding to SLC31A1, a plasma membrane transporter that facilitates cellular uptake of copper. Under low SLC31A1 activity, compensatory uptake occurs via SLC31A2 or SLC11A2. ZnT1, traditionally a zinc exporter, functions as a Cu2+/Zn2+ exchanger, importing copper while exporting zinc. Endocytosis represents an alternative pathway – CD44 mediates the internalization of Cu2+ in macrophages. Intracellular copper distribution relies on various chaperones. COX17 delivers copper to mitochondrial cytochrome c oxidase via SCO1/2, linking copper availability to oxidative phosphorylation. CCS activates SOD1 by copper insertion and transfers copper to MEK kinases in oncogenic signaling. ATOX1 transports copper to ATP7A/B transporters in the Golgi for subsequent distribution or efflux. Excess copper is sequestered by metallothioneins and glutathione, regulated by NRF2- or HIF-1α-mediated stress responses. ATP7A/B dynamically relocate to export copper via lysosomal exocytosis or plasma membrane trafficking. These transporters also confer chemoresistance in cancers through copper-dependent mechanisms and drug efflux. Copper metabolism integrates precise transport, compartmentalization, and export mechanisms to balance enzymatic needs with toxicity prevention
Paper: Tackling cuproptosis: from metabolic rewiring to therapeutic exploitation in cancer. Qian Hao, et al. Cell Mol Immunol. 2026 Jan 27;23(3). PMC12949048, F1
Pathway figure: Copper metabolism
